# The heme transporter, heme-responsive gene protein (HRG) Family (TC 2.A.110)

Transporter Classification Database family. Class 2: Electrochemical Potential-driven Transporters; subclass 2.A: Porters (uniporters, symporters, antiporters). 8 transport systems.

2.A.110.1.1  The endosomal/lysosomal heme transporter, HRG-1 (SLC48.1) (Yuan et al., 2012)
Example: SLC48A1 of Homo sapiens [Animals]
Substrates: ferroheme b
Protein: SLC48A1 (Q6P1K1) - Heme transporter HRG1 - Homo sapiens (Human) - 4 TMS - Endosome membrane / Multi-pass membrane protein
PMIDs: 14702039, 15489334, 18418376

2.A.110.1.2  The worm heme transporter, HRG-1 (Yuan et al., 2012).
Example: HRG1 of Caenorhabditis elegans (Q21642) [Animals]
Substrates: ferroheme b
Protein: hrg-1 (Q21642) - Heme transporter hrg-1 - Caenorhabditis elegans - 4 TMS - Endosome membrane / Multi-pass membrane protein
PMIDs: 9851916, 18418376

2.A.110.1.3  HRG-4 heme transporter (Rajagopal et al. 2008).
Example: HRG-4 of Caenorhabditis elegans (Q20106) [Animals]
Substrates: ferroheme b
Protein: hrg-4 (Q20106) - Heme transporter hrg-4 - Caenorhabditis elegans - 5 TMS - Cell membrane / Multi-pass membrane protein
PMIDs: 9851916, 18418376

2.A.110.1.4  Putative heme transporter (151aas; 4 TMSs)
Example: Heme transporter of Branchiostoma floridae (C3Y137) [Protozoans]
Substrates: ferroheme b
Protein: LOC118403684 (C3Y137) - Putative uncharacterized protein - Branchiostoma floridae (Florida lancelet) - 4 TMS
PMIDs: 18563158

2.A.110.1.5  Heme transporter Hrg-6 (Heme-responsive gene 6 protein) (CeHRG-6)
Example: Hrg-6 of Caenorhabditis elegans [Worm]
Substrates: ferroheme b
Protein: hrg-6 (Q7YTM7) - Heme transporter hrg-6 - Caenorhabditis elegans - 4 TMS - Membrane / Multi-pass membrane protein
PMIDs: 9851916, 18418376

2.A.110.1.6  HRG homologue
Example: HRG homologue of Acanthamoeba castellanii [Amoebozoa]
Substrates: ferroheme b
Protein: ACA1_383130 (L8GV39) - Uncharacterized protein - Acanthamoeba castellanii str. Neff - 4 TMS

2.A.110.2.1  The LHR1 heme uptake transporter (Huynh et al. 2012). In Leishmania amazonensis, LHR1 is essential for virulence (Miguel et al. 2013). Transport depends on tyrosyl residues in the first three TMSs of the protein (Renberg et al. 2015).
Example: LHR1 of Leishmania donovani (E9BH93) [Protozoans]
Substrates: ferroheme b
Protein: E9BH93 - Hypothetical predicted multi-pass transmembrane protein - Leishmania donovani (strain BPK282A1) - 4 TMS

2.A.110.2.2  Heme uptake transporter, LHR1 (171aas; 4 putative TMSs) (Huynh et al. 2012). Tyrosyl residues essential for activity are also essential for virulence (Renberg et al. 2015).
Example: LHR1 of Trypanosoma cruzi (Q4DHZ7) [Protozoans]
Substrates: ferroheme b
Protein: Q4DHZ7 - Putative uncharacterized protein - Trypanosoma cruzi (strain CL Brener) - 4 TMS
PMIDs: 16020725